Reaction: NADH (MNXM10) + a trans-delta2-cis,cis-delta19,37-C56:3-[acp] (MNXM13114) + H(+) (MNXM1) = a cis,cis-delta19-37-C56:2-[acp] (MNXM8431) + NAD(+) (MNXM8)
Mass and charge balanced.
Compounds:
- NADH (MNXM10; chebi:57945), C21H27N7O14P2, charge -2, SMILES NC(=O)C1=CN([C@@H]2O[C@H](COP(=O)([O-])OP(=O)([O-])OC[C@H]3O[C@@H](N4C=NC5=C4N=CN=C5N)[C@H](O)[C@@H]3O)[C@@H](O)[C@H]2O)C=CC1
- a trans-delta2-cis,cis-delta19,37-C56:3-[acp] (MNXM13114; metacycM:trans-D2-cis-cis-D19-37-C56-3-ACPs), C70H129N3O9PS*2, charge -1, SMILES [*]N[C@@H](COP(=O)([O-])OCC(C)(C)[C@@H](O)C(=O)NCCC(=O)NCCSC(=O)/C=C/CCCCCCCCCCCCCCC/C=C\CCCCCCCCCCCCCCCC/C=C\CCCCCCCCCCCCCCCCCC)C([*])=O
- H(+) (MNXM1; mnx:PROTON), H, charge 1, SMILES [H+]
- a cis,cis-delta19-37-C56:2-[acp] (MNXM8431; metacycM:cis-cis-D19-37-C56-2-ACPs), C70H131N3O9PS*2, charge -1, SMILES [*]N[C@@H](COP(=O)([O-])OCC(C)(C)[C@@H](O)C(=O)NCCC(=O)NCCSC(=O)CCCCCCCCCCCCCCCCC/C=C\CCCCCCCCCCCCCCCC/C=C\CCCCCCCCCCCCCCCCCC)C([*])=O
- NAD(+) (MNXM8; chebi:57540), C21H26N7O14P2, charge -1, SMILES NC(=O)C1=CC=C[N+]([C@@H]2O[C@H](COP(=O)([O-])OP(=O)([O-])OC[C@H]3O[C@@H](N4C=NC5=C4N=CN=C5N)[C@H](O)[C@@H]3O)[C@@H](O)[C@H]2O)=C1

The same reaction in each source database:
- MetaCyc: a cis,cis-delta19-37-C56:2-[acp] + NAD+ <= a trans-delta2-cis,cis-delta19,37-C56:3-[acp] + NADH + H+
- ModelSEED: NADH + H+ + a trans-delta2-cis,cis-delta19,37-C56:3-[acp] = NAD + a cis,cis-delta19-37-C56:2-[acp]

Names: trans-delta2-cis,cis-delta19,37-C56:3-[acyl-carrier protein] reductase; trans-delta2-cis,cis-delta19,37-C56:3-[acyl-carrier protein] reductase (NADPH, B-specific); RXN1G-471.c; RXN1G-471.d; enoyl-[acyl-carrier-protein] reductase (NADPH, Si-specific); meromycolic acid enoyl-[acyl-carrier-protein] reductase
EC numbers: 1.3.1.10 (enoyl-[acyl-carrier-protein] reductase (NADPH, Si-specific)); 1.3.1.118 (meromycolic acid enoyl-[acyl-carrier-protein] reductase)
Source identifiers: MetaCyc RXN1G-471, ModelSEED rxn26664, ModelSEED rxn38631
MetaNetX MNXR123580
